NAD salvage (plants)

Organism: Arabidopsis thaliana
Source: AraCyc PMN 17

Identifier: PWY-5381
Pathway class: NAD Biosynthesis
Linked pathways: β-nicotinate D-ribonucleotide -> NAD de novo biosynthesis I
References: PMID 16714307, 4306794, 11198422, 13790768, 15837705, 16658750, 6295388

Summary:
Supporting evidence for this pathway in Arabidopsis thaliana col: This pathway is on the list of Accept-If-Predicted Pathways (AIPP) generated for the COMET project, which includes pathways that are present widely throughout the plant kingdom. The AIPP list contains pathways that are automatically accepted if they are predicted for any plant species database. However, AIPP pathways are not automatically imported into databases if they are not predicted by the Pathologic program. Summary from MetaCyc: General Background The dinucleotides NAD and NADP are ubiquitous electron carriers and coenzymes that participate in almost every metabolic pathway in the cell [PMID 16714307]. The biosynthesis of NAD in plants is achieved via two major routes - a de novo biosynthesis (see NAD de novo biosynthesis I) and a salvage pathway (this pathway). The salvage pathway shown here summarizes the various routes of degradation and salvage of pyridine compounds that have been reported from plants [PMID 4306794]. Depending on the plant species investigated and/or environmental conditions, this cycle may involve a varying number of steps [PMID 15837705]. The pyridine nucleotide cycling pathway ensures the homeostatic replenishment of NAD when the coenzyme has been involved in NAD consuming reactions. The pathway is fairly similar to the bacterial variant (NAD salvage pathway I (PNC VI cycle)) with the exception that some enzymes, e.g. NMN amidohydrolase, NAD synthase (NH3-dependent) have not been identified in plants, and that plants are capable of by-passing enzymes under certain conditions, hence conferring a broader adaptability [PMID 16714307]. About This Pathway The anaplerotic enzyme of the pyridine nucleotide cycle is EC 2.4.2.19 (QPRtase) (NAD de novo biosynthesis I) forming β-nicotinate D-ribonucleotide (nicotinate mononucleotide, NaMN) which may be considered as the start compound of this cycle [PMID 11198422]. From there two different routes can be taken to produce nicotinate (vitamin B3), an important intermediate that gives rise to several secondary metabolites, e.g. trigonelline (trigonelline biosynthesis). An enzyme catalyzing a direct conversion of β-nicotinate D-ribonucleotide to nicotinate, EC 3.2.2.M4, has been partially purified from tobacco. However, the existence of that enzyme has not been proven. Another route that comprises several enzymatic steps, including the formation of the main intermediates nicotinate adenine dinucleotide (NaAD), NAD, nicotinamide mononucleotide (NMN) and nicotinamide, has been confirmed. The enzyme that catalyzes the final step of the formation of nicotinate from nicotinamide, EC 3.5.1.19, has been identified in several plants [PMID 13790768, 15837705]. The reverse conversion, from nicotinamide to β-nicotinamide D-ribonucleotide, which is catalyzed by EC 2.4.2.12, has not been detected in plants [PMID 15837705]. The final step, closing the cycle by converting nicotinate to β-nicotinate D-ribonucleotide (NaMN), is catalyzed by EC 6.3.4.21 [PMID 16658750]. This enzyme expresses a high affinity towards nicotinate. Unlike the enzyme from animals, the plant enzyme does not accept nicotinamide. The pathway displays two additional routes that can be taken (1) from β-nicotinamide D-ribonucleotide to nicotinamide and (2) from nicotinate to β-nicotinate D-ribonucleotide, that proceed via a nucleotide riboside intermediate. The nucleoside ribosides, as well as some of the associated enzyme activities, have been found in plants [PMID 16714307, 15837705, 6295388], but the enzymes remain to be further characterized.

Reaction steps:
1. H+ + nicotinate + D-ribulose 1-phosphate => β-D-ribosylnicotinate + phosphate (EC 2.4.2; RXN-8442)
   no enzyme is linked to this step in the database
   follows step 9, 11
2. β-D-ribosylnicotinate + ATP => H+ + β-nicotinate D-ribonucleotide + ADP (EC 2.7.1.173; RXN-8443)
   no enzyme is linked to this step in the database
3. β-nicotinate D-ribonucleotide + ATP + H+ => nicotinate adenine dinucleotide + pyrophosphate (EC 2.7.7.18; NICONUCADENYLYLTRAN-RXN)
   enzyme: nicotinate-nucleotide adenylyltransferase, encoded by AT5G55810
   follows step 10
4. ATP + nicotinate adenine dinucleotide + L-glutamine + H2O => H+ + L-glutamate + AMP + pyrophosphate + NAD+ (EC 6.3.5.1; NAD-SYNTH-GLN-RXN)
   enzyme: NAD(+) synthase (glutamine-hydrolyzing), encoded by AT1G55090
5. β-nicotinamide D-ribonucleotide + H2O => 1-(β-D ribofuranosyl)nicotinamide + phosphate (EC 3.1.3.5; RXN-5841)
   no enzyme is linked to this step in the database
   follows step 6
6. NAD+ + H2O => AMP + β-nicotinamide D-ribonucleotide + 2 H+ (EC 3.6.1.22; NADPYROPHOSPHAT-RXN)
   enzyme: ADP-ribose diphosphatase, encoded by NUDX2 (AT5G47650)
   enzyme: 8-oxo-dGTP pyrophosphohydrolase, encoded by AT1G68760; evidence: PMID 17804481, 12399474. Note: NUDX1 is a member of the nudix (NUcleotide DIphosphates linked to some moiety X) family of hydrolases. Although it was originally thought to act as an NADH pyrophosphatase based on assays performed in the presence of 5 mM Mn2+, subsequent analyses executed in the presence of Mg2+ indicate that in vivo this enzyme is may be bi-functional and active against 8-oxo-(d)GTP and dihydroneopterin triphosphate [PMID 15878881, 17804481, 15611104]. 8-oxo-(d)GTP can be formed spontaneously in the cell by reactive oxygen species. It can then be mis-incorporated into DNA or RNA and cause errors in DNA replication and transcription. Organisms, from bacteria to humans, therefore have enzymes like NUDX1 that can cleave the diphosphate group from these oxidized nucleotides and prevent them from being added to nascent DNA and RNA strands [PMID 17804481]. NUDX1 also has similarity to a bacterial enzyme involved in folate synthase that acts on DHNTP. NUDX1 can catalyze the formation of DHNP from this compound, but kinetic analyses of the enzyme demonstrate that it prefers 8-oxo-(d)GTP and other nucleoside triphosphates to NUDX1 may form a dimer under native conditions [PMID 12399474]. It has a kcat / Km of 1.0 x 10^4 s^-1 M^-1 [PMID 12399474].
   enzyme: catalytic, encoded by NUDT10 (AT4G25434)
   enzyme: NAD(+) diphosphatase, encoded by AT2G04440, AT1G28960, AT1G14860, AT1G73540, AT2G01670, AT5G20070, AT2G33980, AT2G04430, AT5G47240, AT1G18300
   enzyme: ADP-ribose hydrolase subunit, encoded by NUDT7 (AT4G12720.4)
   enzyme: NAD++ diphosphatase, encoded by AT5G45940
   enzyme: NADH pyrophosphatase, encoded by AT2G04450; evidence: PMID 15878881, 20181750. Note: NUDX6 is a member of the family of Nudix (nucleoside diphosphate linked to some moiety X) family of hydrolases. Subcellular localization prediction proteins indicate that NUDX6 is a cytosolic protein [PMID 15878881]. In vitro assays originally highlighted the ability of this protein to act on ADP-ribose, but subsequent analyses of mutant plants indicated that NUDX6 plays a much more important role in regulating NADH levels and NADH/NAD+ ratios in Arabidopsis plants [PMID 20181750, 7829480]. NUDX6 also appears to be involved in salicylic acid-mediated plant signaling and defense responses and its transcripts are preferentially expressed in the leaves [PMID 20181750].
   follows step 4
7. β-nicotinamide D-ribonucleotide + H2O => D-ribofuranose 5-phosphate + nicotinamide + H+ (EC 3.2.2.14, 3.2.2.6; NMNNUCLEOSID-RXN)
   no enzyme is linked to this step in the database
8. 1-(β-D ribofuranosyl)nicotinamide + H2O => D-ribofuranose + nicotinamide + H+ (EC 3.2.2.3; RXN-8441)
   no enzyme is linked to this step in the database
   follows step 5
9. nicotinamide + H2O => ammonium + nicotinate (EC 3.5.1.19; NICOTINAMID-RXN)
   enzyme: nicotinamide amidase, encoded by AT1G08980; evidence: PMID 16738862, 17555521, 15749753, 12430025, 12620340. Note: Indole-3-acetic acid (IAA) is a major form of the phytohormone auxin that is found throughout the plant kingdom [PMID 15749753]. This enzyme can catalyze the formation of IAA from indole-3-acetamide (IAM), a metabolite shown to exist in Arabidopsis thaliana grown under sterile conditions, demonstrating that this compound is not coming from bacterial contamination [PMID 12430025]. Unlike similar proteins found in other organisms which act as homodimers, AMI1 appears to exist as a monomer [PMID 12620340, 17555521]. Ser137 is required for AMI1 enzymatic activity [PMID 17555521]. Purified recombinant AMI1 has its highest activity with indole-3-acetamide followed by L-asparagine, 1-naphthalene-acetamide, and nicotinamide [PMID 12620340].
   enzyme: nicotinamidase, encoded by AT5G23230, AT5G23220
   enzyme: nicotinamidase, encoded by AtNIC1 (AT2G22570); activated by Mg2+, Mn2+; inhibited by Fe2+, Cu2+, Zn2+, Fe3+; evidence: PMID 17335512. Note: The cDNA encoding nicotinamidase has been identified and characterized from Arabidopsis thaliana. The molecular function of converting nicotinamide to nicotinic acid under release of ammonia has been confirmed by recombinant expression of the protein in E. coli. In addition, the involvement of the enzyme in the pyridine nucleotide salvage pathway was demonstrated in a nicotinamidase deficient mutant (nic1-1) which was unable to convert nicotinamide and had lower levels of NAD and NADP under normal growth conditions. The mutant was oversensitive towards abscisic acid (ABA) indicating a connection between NAD biosynthesis and pyridine nucleotide salvage pathway through the corresponding signaling pathway [PMID 17335512].
   follows step 7
10. nicotinate + 5-phospho-α-D-ribose 1-pyrophosphate + ATP + H2O => β-nicotinate D-ribonucleotide + pyrophosphate + ADP + phosphate (EC 6.3.4.21; NICOTINATEPRIBOSYLTRANS-RXN)
   enzyme: nicotinate phosphoribosyltransferase, encoded by AT2G23420, AT4G36940
   follows step 11
11. β-nicotinate D-ribonucleotide + H2O => D-ribofuranose 5-phosphate + nicotinate + H+ (EC 3.2.2; RXN-8444)
   no enzyme is linked to this step in the database
   follows step 2

Genes (24): NMNAT, AT1G55090, NUDT2, NUDX1, NUDT10, AT2G04440, NUDX15, NUDT18, NUDT21, NUDT17, NUDX19, NUDT7, NUDT11, NUDT22, NUDT5, NUDT6, NUDT8, NUDT4, AMI1, NIC2, NIC1, NIC3, NAPRT2, NAPRT1
